Drug: Bevirimat dimeglumine (USAN)
KEGG drug D06564

[Properties]
  Formula: C36H56O6. (C7H17NO5)2
  Exact mass: 974.6290
  Mol weight: 975.25

[Efficacy]
  Antiviral, Maturation inhibitor

[Targets]
  HIV gag (mRNA)

[Pathways of the targets]
  Viral genome structure (ko03230)
  Viral life cycle - HIV-1 (ko03250)

[Classification]
  Antimicrobials > Antivirals > Virus maturation inhibitor > HIV maturation inhibitor

[Comment]
  Treatment of HIV-1 infection

[Cross-references]
  CAS: 823821-85-8
  PubChem: 47208220
  LigandBox: D06564
